Organism: Homo sapiens
Source: UniProt keyword, keyword

Members (7):
1. AMH, AMHR2, AR, CYP19A1, HSD17B3, NR3C1, SRD5A2

Category: Pseudohermaphroditism